RBBP7 (Homo sapiens): relations recorded in PhosphoSitePlus

RBBP7 has its phosphorylation controlled by PRKAA1 [PMID 28143904].